Reaction: 3 Hydroxyphenyloctanoyl CoA (MNXM1092462) = Phenyl octa 2 enoyl CoA (MNXM1094014) + H2O (WATER)
Not balanced or not checked.
Compounds:
- 3 Hydroxyphenyloctanoyl CoA (MNXM1092462; biggM:R_3hpoctacoa)
- Phenyl octa 2 enoyl CoA (MNXM1094014; biggM:pocta2coa)
- H2O (WATER; mnx:WATER), H2O, charge 0, SMILES [H]O[H]

The same reaction in each source database:
- BiGG: H2O H2O + Phenyl octa 2 enoyl CoA = 3 Hydroxyphenyloctanoyl CoA

Names: 3 hydroxyacyl Coa dehydratase 3R 3 hydroxyphenyloctanoyl CoA

Source identifiers: BiGG RECOAH13
MetaNetX MNXR162521
